Betaine lipid biosynthesis in Phaeodactylum tricornutum CCAP 1055/1
Subsystem of iLB1027_lipid, a genome-scale metabolic model of Phaeodactylum tricornutum CCAP 1055/1. It holds 3 reactions and 1 gene.

reaction | equation | compartment | EC | gene rule | PMID
ACPT_EPA_HDE_c: Betaine lipid synthase (20:5(5Z,8Z,11Z,14Z,17Z)/16:1(9Z)) | 1,2-Diacyl-sn-glycerol(20:5(5Z,8Z,11Z,14Z,17Z)/16:1(9Z)) + 4 S-Adenosyl-L-methionine → 5-Methylthioadenosine + 3 S-Adenosyl-L-homocysteine + Diacylglyceryl-N,N,N-trimethyl-beta-alanine (20:5(5Z,8Z,11Z,14Z,17Z)/16:1(9Z)) + 4 H+ | cytosol | - | PHATRDRAFT_42872 | -
ACPT_EPA_LNA_c: Betaine lipid synthase (20:5(5Z,8Z,11Z,14Z,17Z)/18:2(9Z,12Z)) | 1,2-Diacyl-sn-glycerol(20:5(5Z,8Z,11Z,14Z,17Z)/18:2(9Z,12Z)) + 4 S-Adenosyl-L-methionine → 5-Methylthioadenosine + 3 S-Adenosyl-L-homocysteine + Diacylglyceryl-N,N,N-trimethyl-beta-alanine (20:5(5Z,8Z,11Z,14Z,17Z)/18:2(9Z,12Z)) + 4 H+ | cytosol | - | PHATRDRAFT_42872 | -
ACPT_EPA_EPA_c: Betaine lipid synthase (20:5(5Z,8Z,11Z,14Z,17Z)/20:5(5Z,8Z,11Z,14Z,17Z)) | 1,2-Diacyl-sn-glycerol(20:5(5Z,8Z,11Z,14Z,17Z)/20:5(5Z,8Z,11Z,14Z,17Z)) + 4 S-Adenosyl-L-methionine → 5-Methylthioadenosine + 3 S-Adenosyl-L-homocysteine + Diacylglyceryl-N,N,N-trimethyl-beta-alanine (20:5(5Z,8Z,11Z,14Z,17Z)/20:5(5Z,8Z,11Z,14Z,17Z)) + 4 H+ | cytosol | - | PHATRDRAFT_42872 | -